EV classification, composition, and biogenesis
Advances in extracellular vesicle-based nanomedicine for regenerative orthopaedics. Sara Gil Izquierdo, et al. J Nanobiotechnology. 2026;24(NA). PMC12797946, F1

EV classification, composition, and biogenesis. overview of the major EV subtypes, differentiated by their biogenesis pathways and characteristic size ranges. exosomes (50–150 nm) originate from the endosomal pathway, forming within multivesicular bodies that subsequently fuse with the plasma membrane. microvesicles (150–300 nm) bud directly from the plasma membrane. apoptotic bodies (>1000 nm) are larger vesicles released during programmed cell death. These distinct modes of formation contribute to their varied compositions and biological roles in intercellular communication. insert shows a schematic illustration of a typical EV, highlighting its fundamental components. EVs are enveloped by a lipid bilayer membrane, often adorned with transmembrane proteins such as tetraspanins (e.g., CD9, CD63, CD81). their diverse internal cargo includes various proteins, lipids, metabolites, and nucleic acids (mRNA, miRNA, DNA), reflecting the cellular state of their origin
